MNXR180959: 3-methyl-2-oxobutanoate dehydrogenase, 2-Methyl-1-hydroxybutyl-ThPP transforming

Reaction: (R)-lipoamide (MNXM1024) + 2-Methyl-1-hydroxybutyl-ThPP (MNXM739352) = 3 H(+) (MNXM1) + thiamine diphosphate (MNXM256) + S(8)-(2-methylbutanoyl)dihydrolipoamide (MNXM9096)
Mass and charge balanced.
Compounds:
- (R)-lipoamide (MNXM1024; chebi:83094), C8H15NOS2, charge 0, SMILES NC(=O)CCCC[C@@H]1CCSS1
- 2-Methyl-1-hydroxybutyl-ThPP (MNXM739352; chebi:80223), C17H29N4O8P2S, charge 1, SMILES CC[C@H](C)C(O)C1=[N+](CC2=C(N)N=C(C)N=C2)C(C)=C(CCOP(=O)(O)OP(=O)(O)O)S1
- H(+) (MNXM1; mnx:PROTON), H, charge 1, SMILES [H+]
- thiamine diphosphate (MNXM256; chebi:58937), C12H16N4O7P2S, charge -2, SMILES CC1=NC(N)=C(C[N+]2=CSC(CCOP(=O)([O-])OP(=O)([O-])[O-])=C2C)C=N1
- S(8)-(2-methylbutanoyl)dihydrolipoamide (MNXM9096; chebi:28692), C13H25NO2S2, charge 0, SMILES CCC(C)C(=O)SCCC(S)CCCCC(N)=O

The same reaction in each source database:
- ModelSEED rxn35550 (3-methyl-2-oxobutanoate dehydrogenase, 2-Methyl-1-hydroxybutyl-ThPP transforming; R_MOD_LPAREN_2mbdhl_RPAREN_): Lipoamide + 2-Methyl-1-hydroxybutyl-TPP = TPP + S-(2-Methylbutanoyl)-dihydrolipoamide
- VMH LPAMMBT2: lipoamide + 2-Methyl-1-hydroxybutyl-TPP => S-(2-Methylbutanoyl)-dihydrolipoamide + Thiamine diphosphate
